# DENR (density regulated re-initiation and release factor)

Organism: Homo sapiens
Source: PhosphoSitePlus regulatory sites

Modified sites with a known effect (1):
- S73 phosphorylation: AKLTVENsPKQEAGI | function: protein stabilization; molecular association, regulation | process: cell cycle regulation; translation, induced | protein binding: MCTS1 (induced) | PMID 35115540

Protein type: RNA-binding; Translation
UniProt: O43583
